Published model iMO1056: Tetrahydramethanopterin Biosynthesis
Organism: Pseudomonas aeruginosa PAO1
1 reaction and 1 gene.
The model file names no subsystems; reactions are grouped by the subsystem or pathway that their identifiers have in BiGG, VMH, KEGG or MetaCyc, so a group may be only a fragment of its pathway.

1. dihydropteroate synthase (DHPS3)
   2-Amino-4-hydroxy-6-hydroxymethyl-7,8-dihydropteridine diphosphate + 4-Aminobenzoate → Dihydropteroate + Diphosphate  (cytosol)
   Genes: folP